AMP biosynthesis via salvage pathway in Shewanella sediminis (strain HAW-EB3)

Class: Purine metabolism

Sub-pathway: AMP from adenine
Step 1 of 1: Adenine phosphoribosyltransferase, gene apt (Ssed_2853), UniProt A8FX87, EC 2.4.2.7
  AMP + diphosphate = 5-phospho-alpha-D-ribose 1-diphosphate + adenine [RHEA:16609]
  Location: Cytoplasm
  Evidence for the pathway: by sequence model
